Srst (MGI:MGI:107677)
Organism: Mus musculus
Type: Gene Ontology causal activity model

Annotated activities:
- Srst has no recorded molecular function [no data found: GO_REF:0000015]
- Srst has no recorded biological process [no data found: GO_REF:0000015]
Other statements:
- Srst (located in cytoplasm (part of brain)) [direct assay: PMID 8019949]
- Srst (located in cytoplasm (part of heart)) [direct assay: PMID 8019949]
- Srst (located in cytoplasm (part of liver)) [direct assay: PMID 8019949]